Pathway figure: NAD/NAMPT and mTOR Pathways in Melanoma: Drivers of Drug Resistance and Prospective Therapeutic Targets
Paper: NAD/NAMPT and mTOR Pathways in Melanoma: Drivers of Drug Resistance and Prospective Therapeutic Targets. Alice Indini, et al. Int J Mol Sci. 2022 Sep;23(17):9985. PMC9456568, F3

Caption: Summary of the cellular processes regulated by mTOR pathway and its connections with the BRAF/MEK/ERK signaling cascade. mTOR complexes are activated by various extra- and intracellular stimuli related to the energetic status of the cell and nutrient availability in the extracellular space. mTORC1 functions can be regulated by the BRAF pathway via an ERK-dependent mechanism and mTORC1 itself exerts a negative feedback mechanism on RTKs signaling, inhibiting mTORC2 and BRAF/MEK/ERK pathways. mTOR complexes support therapeutic resistance of melanoma cells by boosting ATP production of the mitochondria, by enhancing protein synthesis. mTORC1 and mTORC2 also promote the expression of Interferon-stimulated genes (ISGs), potentially modulating anti-tumor immune responses. Note that mTORC1 inhibition can play a role in the switch toward therapeutic resistance by removing a brake on autophagy. Additionally, systemic mTOR inhibition can play both immunosuppressive and immunostimulatory roles by impairing CD8+ cytotoxic T cells (TCL) and by favoring the expansion of CD8+ memory T cells (CD8 memory). i: inhibitors; ICI: immune checkpoint inhibitors; AMPK: AMP-activated protein Kinase; TSC: tuberous sclerosis; IFNAR/IFNGR: interferon receptors.
